# KLHL2
Type: protein
Organism: Homo sapiens
Identifier: O95198
Protein name: Kelch-like protein 2

Targets:
1. KLHL2 up-regulates the activity of Cullin 3-RBX1-Skp1 (complex) by binding. PMID 23838290
2. KLHL2 destabilizes WNK1 by binding. PMID 23838290
3. KLHL2 destabilizes WNK2 by binding. PMID 23838290
4. KLHL2 destabilizes WNK3 by binding. PMID 23838290
5. KLHL2 destabilizes WNK4 by binding. PMID 23838290
6. KLHL2 destabilizes UCK1 by ubiquitination at Lys81. PMID 31938050